Curated chemical-gene interactions, Comparative Toxicogenomics Database
Organism: organism not stated

The compound results in decreased activity of protein:
- DNASE1 (PMID 1384518)

Compound: Norfloxacin (MeSH D009643)
